Curated chemical-gene interactions, Comparative Toxicogenomics Database
Organism: Mus musculus

The compound analog results in decreased expression of mRNA:
- Mitf, Pax3, Tyr (PMID 29042215)

The compound results in increased activity of protein:
- Ephx1 (PMID 3621371)

The compound analog results in decreased expression of protein:
- Mitf (PMID 29042215)

Interactions in context:
- the compound analog inhibits the reaction [potassium oxonate results in increased expression of UMOD protein] (PMID 22865646)

Effects on cell and tissue processes:
- the compound analog results in increased activation of protein kinase B activity, in Melanocytes, Cell Line, Tumor (PMID 29042215)
- the compound analog inhibits the reaction [potassium oxonate results in decreased creatinine metabolic process], in Serum (PMID 22865646)
- the compound analog results in increased negative regulation of mitotic cell cycle, in Melanocytes, Cell Line, Tumor (PMID 29042215)
- the compound analog results in decreased positive regulation of cell population proliferation, in Melanocytes, Cell Line, Tumor (PMID 29042215)
- the compound analog results in increased positive regulation of MAPK cascade, in Melanocytes, Cell Line, Tumor (PMID 29042215)
- the compound analog results in increased positive regulation of melanocyte differentiation, in Melanocytes, Cell Line, Tumor (PMID 29042215)
- the compound analog inhibits the reaction [potassium oxonate results in decreased urate metabolic process], in Serum (PMID 22865646)

Compound: Stilbenes (MeSH D013267)
